Reduced nicotinamide riboside (cpd11180) in ModelSEED biochemistry

formula C11H16N2O5, charge 0, mass 256.0; SMILES NC(=O)C1=CN([C@@H]2O[C@H](CO)[C@@H](O)[C@H]2O)C=CC1; InChIKey MAKBMGXNXXXBFE-TURQNECASA-N

Synonyms: 1-(beta-D-Ribofuranosyl)-1,4-dihydronicotinamide; 1-(beta-D-ribofuranosyl)-1,4-dihydronicotinamide; 1-(beta-D-ribofuranosyl)-1,4-dihydropyridine-3-carboxamide

KEGG C15497; MetaCyc CPD-7229; ChEBI 55458

Consumed in:
- H+ + Chinone + Reduced nicotinamide riboside => Quinol + N-Ribosylnicotinamide (rxn07252, EC 1.10.99.2)
- H+ + Reduced nicotinamide riboside + Quinones <=> N-Ribosylnicotinamide + Reduced-Quinones (rxn17001, EC 1.10.99.2)
- H+ + Vitamin K1 + Reduced nicotinamide riboside <=> N-Ribosylnicotinamide + Phytonadiol (rxn35608, EC 1.10.99.2)
- Reduced nicotinamide riboside + p-Benzosemiquinone <=> Quinol + N-Ribosylnicotinamide (rxn35609, EC 1.10.99.2)
- H+ + Reduced nicotinamide riboside + 2-Demethylmenaquinone 8 <=> N-Ribosylnicotinamide + 2-Demethylmenaquinol 8 (rxn35610, EC 1.10.99.2)
- H+ + Demethylphylloquinone + Reduced nicotinamide riboside <=> N-Ribosylnicotinamide + 3-phytyl-1,4-naphtoquinol (rxn35611, EC 1.10.99.2)
- H+ + Reduced nicotinamide riboside + Ubiquinone-8 => N-Ribosylnicotinamide + Ubiquinol-8 (rxn35612, EC 1.10.99.2)
- H+ + Ubiquinone-9 + Reduced nicotinamide riboside => N-Ribosylnicotinamide + ubiquinol(9) (rxn35613, EC 1.10.99.2)
- H+ + Ubidecarenone + Reduced nicotinamide riboside => N-Ribosylnicotinamide + ubiquinol(10) (rxn35614, EC 1.10.99.2)
- Reduced nicotinamide riboside + C15602 <=> N-Ribosylnicotinamide + p-Hydroquinone (rxn39807)
- H+ + Reduced nicotinamide riboside + Quinones <=> N-Ribosylnicotinamide (rxn41993, EC 1.10.5.1)
- H+ + Reduced nicotinamide riboside + a_quinone <=> N-Ribosylnicotinamide + a quinol (rxn48751)